HIR histone chaperone complex, UBN1 variant
Organism: Homo sapiens
Complex Portal accession: CPX-26569
Also called: HIRA complex

Histone chaperone complex which promotes nucleosome assembly. Cooperates with the ASF1A (Q9Y294) co-chaperone to deposit histone (H3/H4)2 tetramers on DNA for replication-independent chromatin assembly. It is currently believed that ASF1A delivers histone H3.3/H4 dimers to a HIRA/UBN1 complex, H3.3/H4 tetramerization drives the association of two HIRA/UBN1 subunits, and histone binding to DNA drives release of ASF1A and subsequent histone deposition. The complex regulates H3.3 deposition within transcriptionally active chromatin at genes, promoters, and enhancer elements.

Gene Ontology: histone chaperone activity (GO:0140713); nucleosome assembly (GO:0006334); HIR complex (GO:0000417); regulation of chromatin organization (GO:1902275)

Components:
1. HIRA (Protein HIRA, UniProt P54198), 3 copies
2. UBN1 (Ubinuclein-1, UniProt Q9NPG3)
3. CABIN1 (Calcineurin-binding protein cabin-1, UniProt Q9Y6J0), 2 copies

hu.MAP: huMAP3_01912.1
Evidence: biological system reconstruction evidence based on inference from background scientific knowledge used in manual assertion (ECO:0005547)
References: PMID 30082790, PMID 39059488